Pathway figure: Simplified model of mtFAS-dependent regulatory circuits controlling mitochondrial gene expression
Paper: Defects in Mitochondrial Fatty Acid Synthesis Result in Failure of Multiple Aspects of Mitochondrial Biogenesis in Saccharomyces cerevisiae. V. A. Samuli Kursu, et al. Mol Microbiol. ;90(4):824-840. PMC4153884, Fig. 7
Possible Homo sapiens genes, matched automatically to the figure's text: PDHB, DLD, PDHA1, DLAT, PDHX, PDHA2

Caption: Simplified model of mtFAS-dependent regulatory circuits controlling mitochondrial gene expression. MtFAS is needed for octanoyl-ACP production, the sole octanoate source for lipoic acid (LA) synthesis. The pyruvate dehydrogenase complex (PDH) activity is part of a positive feedback loop (red and yellow circular arrow loop) with LA production and acetyl-CoA substrate production. The Krebs cycle and α-ketoglutarate dehydrogenase complex (α-KGDH) provide reducing power, succinate and precursors for heme biosynthesis. The arrows represent the flow of material and the requirement of products of the mtFAS pathway in LA synthesis, RPM1 RNA processing and respiratory complex assembly. RPM1 must be processed to assemble fully active RNase P for processing of the tRNA-containing RPM1 precursor RNA (second proposed positive feedback loop). Translation is needed for mRNA splicing, possibly resulting in mtFAS signal amplification (third proposed feedback loop). Some subunits of the cytochrome c reductase complex (III), cytochrome c oxidase complex (IV) and F1Fo ATP synthase (V) are translated in the mitochondria. The succinate dehydrogenase complex (II), as well as complexes III, IV and cytochrome c (c), require heme for their assembly and function.
